EGFR/PI3K Pathway
A Time-Series DDP for Functional Proteomics Profiles. Luis E. Nieto-Barajas, et al. Biometrics. ;68(3):859-868. PMC4091682, F1

EGFR/PI3K Pathway. The study drug, Lapatinib, targets EGFR (epidermal growth factor), which in turn elicits downstream activation and signaling by several other proteins. The diagram is a stylized representation of the consensus molecular pathways.

Text mining of the figure suggests these Homo sapiens genes: EGFR, STAT3, PTEN, TSC2, MTOR, CCNB1
